Relations of Homo sapiens ABRAXAS2 in Comparative Toxicogenomics Database, through Pathway Commons

ABRAXAS2 is affected by FR900359 [PMID 37730182]; Lactic Acid [PMID 30851411]; Resveratrol [PMID 23557933]; T-2 toxin [PMID 31863870]; benzo[a]pyrene [PMID 27901495]; bisphenol A [PMID 33376534]; cadmium dichloride [PMID 24527689]; caffeine [PMID 35688186]; deoxynivalenol [PMID 31863870, 35307453]; dicrotophos [PMID 28302478]; doxorubicin [PMID 29803840]; folic acid [PMID 21867686, 25629700]; ivermectin [PMID 32959892]; valproic acid [PMID 23179753].